RHEA:43208: tRNA (carboxymethyluridine(34)-5-O)-methyltransferase

Enzyme classification: EC 2.1.1.229, tRNA (carboxymethyluridine(34)-5-O)-methyltransferase
Equation: 5-(carboxymethyl)uridine(34) in tRNA + S-adenosyl-L-methionine = 5-(2-methoxy-2-oxoethyl)uridine(34) in tRNA + S-adenosyl-L-homocysteine
Participants:
- 5-(carboxymethyl)uridine(34) in tRNA: GENERIC:10407; reactive part carboxymethyluridine 5'-phosphate residue (CHEBI:74882, position 34)
- S-adenosyl-L-methionine [S-adenosyl-L-methionine zwitterion]: CHEBI:59789; formula C15H23N6O5S, charge 1; SMILES C[S+](CC[C@H]([NH3+])C(=O)[O-])C[C@H]1O[C@@H](n2cnc3c(N)ncnc32)[C@H](O)[C@@H]1O
- 5-(2-methoxy-2-oxoethyl)uridine(34) in tRNA: GENERIC:10408; reactive part 5-(2-methoxy-2-oxoethyl)uridine 5'-phosphate residue (CHEBI:74851, position 34)
- S-adenosyl-L-homocysteine [S-adenosyl-L-homocysteine zwitterion]: CHEBI:57856; formula C14H20N6O5S, charge 0; SMILES Nc1ncnc2c1ncn2[C@@H]1O[C@H](CSCC[C@H]([NH3+])C(=O)[O-])[C@@H](O)[C@H]1O
Reaction SMILES (left to right): *O[C@H]1[C@@H](O)[C@H](N2C=C(CC(=O)[O-])C(=O)NC2=O)O[C@@H]1COP(*)(=O)[O-].C[S+](CC[C@H]([NH3+])C(=O)[O-])C[C@H]1O[C@@H](N2C=NC3=C2N=CN=C3N)[C@H](O)[C@@H]1O>>*O[C@H]1[C@@H](O)[C@H](N2C=C(CC(=O)OC)C(=O)NC2=O)O[C@@H]1COP(*)(=O)[O-].NC1=NC=NC2=C1N=CN2[C@@H]1O[C@H](CSCC[C@H]([NH3+])C(=O)[O-])[C@@H](O)[C@H]1O
Status: approved, chemically balanced.
Gene Ontology function: GO:0106335 tRNA (5-carboxymethyluridine(34)-5-O)-methyltransferase activity
Cross-references: MetaCyc RXN-12461

Enzymes curated in Swiss-Prot (9 proteins, 9 organisms):
- Haloferax volcanii (strain ATCC 29605 / DSM 3757 / JCM 8879 / NBRC 14742 / NCIMB 2012 / VKM B-1768 / DS2) (Halobacterium volcanii): trm9, tRNA (carboxymethyluridine(34)-5-O)-methyltransferase (D4GVK8; physiological direction left-to-right; experimental; PMID:30010922)
- Homo sapiens (Human): ALKBH8, tRNA (carboxymethyluridine(34)-5-O)-methyltransferase ALKBH8 (Q96BT7; experimental; PMID:20123966, PMID:20308323, PMID:31079898)
- Saccharomyces cerevisiae (strain ATCC 204508 / S288c) (Baker's yeast): TRM9, tRNA (carboxymethyluridine(34)-5-O)-methyltransferase (P49957; experimental; PMID:14645538)
- Arabidopsis thaliana (Mouse-ear cress): TRM9, tRNA (carboxymethyluridine(34)-5-O)-methyltransferase (Q94A09; curator inference; PMID:21653555)
- Bos taurus (Bovine): ALKBH8, tRNA (carboxymethyluridine(34)-5-O)-methyltransferase ALKBH8 (A1A4L5)
- Macaca fascicularis (Crab-eating macaque) (Cynomolgus monkey): ALKBH8, tRNA (carboxymethyluridine(34)-5-O)-methyltransferase ALKBH8 (Q95K79)
- Mus musculus (Mouse): Alkbh8, tRNA (carboxymethyluridine(34)-5-O)-methyltransferase ALKBH8 (Q80Y20)
- Schizosaccharomyces pombe (strain 972 / ATCC 24843) (Fission yeast): trm9, tRNA (carboxymethyluridine(34)-5-O)-methyltransferase (Q10224)
- Xenopus tropicalis (Western clawed frog) (Silurana tropicalis): alkbh8, tRNA (carboxymethyluridine(34)-5-O)-methyltransferase alkbh8 (Q07G10)

Literature: PMID:20308323, PMID:14645538, PMID:20123966
